Organism: Homo sapiens
Source: CancerGeneCensus, tumour types somatic

Members (4):
- FEV, FLI1, NFATC2, PATZ1

Category: Ewing sarcoma